Auramine
KEGG compound C19193

## Properties
Formula: C17H21N3
Exact mass: 267.1735
Mol weight: 267.37

## Cross-references
CAS: 492-80-8
PubChem: 124489865
